# Platelets
Organism: Homo sapiens
Source: Exocarta, tissue

Members (1011):
- 2, A2M, ABCB11, ABCB4, ABCB6, ABCC1, ABCC4, ABHD16A, ABI1, ABI2, ACLY, ACSL4, ACTA1, ACTA2, ACTB, ACTC1, ACTG1, ACTG2, ACTN1, ACTN4, ACTR2, ACTR3, ACVR1, ADAM10, ADCY6, ADD1, ADD2, ADH1A, ADH1B, ADH1C, AGT, AHCY, AHSG, AK1, AKR7A2, AKR7L, ALAD, ALB, ALDH16A1, ALDOA, ALDOC, ALOX12, ALPL, AMPD2, ANGPT1, ANK1, ANKFY1, ANO6, ANPEP, ANXA1
- ANXA11, ANXA2, ANXA2P2, ANXA3, ANXA4, ANXA5, ANXA6, ANXA7, AP1B1, AP1G1, AP2A1, AP2B1, APOA1, APOA2, APOA4, APOA5, APOB, APOC3, APOD, APOE, APOL1, APPL2, APRT, AQP1, ARAP1, ARF1, ARF3, ARF4, ARF6, ARG1, ARHGAP1, ARHGAP18, ARHGAP4, ARHGAP45, ARHGAP6, ARHGDIA, ARHGDIB, ARL15, ARL6IP5, ARL8A, ARL8B, ARPC1B, ARPC2, ARPC3, ARPC4, ARPC5, ARRDC1, ASAP1, ASAP2, ATG9A
- ATIC, ATP1A1, ATP1A3, ATP1B3, ATP2A2, ATP2A3, ATP2B1, ATP2B2, ATP2B3, ATP2B4, ATP2C1, ATP5F1A, ATP5F1B, ATP6AP1, ATP6V0A1, ATP6V0A2, ATP6V0D1, ATP6V1A, ATP6V1B2, ATP7A, ATP8A1, ATP9B, AZGP1, B2M, BAIAP2, BCAM, BCAP31, BGN, BIN2, BLMH, BLVRA, BLVRB, BPIFB1, BRK1, BROX, BSG, BTK, BTN3A1, BTN3A2, BTN3A3, C16orf54, C1QA, C1QB, C1QC, C1R, C1S, C1orf198, C2orf88, C3, C4A
- C4B, C4BPA, C5, C6, C8A, C8G, C9, CA1, CA2, CAB39, CAMP, CAND1, CANX, CAP1, CAPN1, CAPN7, CAPNS1, CAPNS2, CAPZA1, CAPZA2, CAPZB, CASP14, CASP3, CAT, CAVIN2, CBR3, CCM2, CCT2, CCT3, CCT4, CCT5, CCT6A, CCT6B, CCT7, CCT8, CD109, CD226, CD2AP, CD36, CD37, CD40LG, CD44, CD47, CD5L, CD63, CD82, CD84, CD9, CDC37, CDC42
- CDC42BPB, CDS2, CDSN, CEACAM1, CETP, CFL1, CFL2, CHMP1A, CHMP1B, CHMP2A, CHMP2B, CHMP4A, CHMP4B, CHMP5, CHMP6, CIB1, CISD2, CKAP5, CLCN3, CLDN3, CLDN5, CLEC1B, CLIC1, CLIC4, CLTC, CLU, CMIP, CNDP2, CNP, COLEC10, CORO1A, CORO1C, COTL1, CP, CPN2, CPNE1, CPNE2, CPNE3, CRKL, CSK, CSTA, CTDSPL, CTNNB1, CTSD, CTTN, CXCR4, CYB5R3, CYFIP1, CYFIP2, CYRIB
- DAAM1, DAB2, DAD1, DAPP1, DARS1, DBNL, DCD, DDOST, DEF6, DENND3, DERA, DHRS7, DIAPH1, DIP2B, DNAJB6, DNM1, DNM1L, DNM2, DOCK10, DOCK11, DOCK5, DOK1, DOK2, DOK3, DPP4, DPYSL2, DSC1, DSC3, DSG1, DSP, DSTN, DUSP3, ECE1, EEF1A1, EEF1A1P5, EEF1A2, EEF1G, EEF2, EFNB1, EFR3A, EGF, EHD1, EHD3, EHD4, EIF4A1, EIF4A2, EIF5A, EIF5A2, EIF5AL1, ELMO1
- EMD, EMILIN1, ENDOD1, ENG, ENO1, ENO2, ENPEP, EPB41, EPB42, EPHX2, EPS15, EPS15L1, EPS8, ERBIN, ERLIN1, ERLIN2, ERMAP, ERP44, ESAM, ESD, ESYT1, ESYT2, EXOC3L4, EZR, F11R, F13A1, F2, F2RL3, F5, FAH, FAM151A, FAM177A1, FASN, FCER1G, FCGBP, FCGR2A, FCGR2C, FCN3, FERMT3, FGA, FGB, FGG, FGR, FHL1, FHOD1, FKBP1A, FLNA, FLOT1, FLOT2, FN1
- FN3K, FRYL, FTH1, FTL, FYB1, FYN, G6PD, GABARAPL2, GANAB, GAPDH, GCA, GDI1, GDI2, GGCT, GGT1, GGT2P, GGT3P, GLIPR2, GNA11, GNA13, GNAI1, GNAI2, GNAI3, GNAQ, GNAS, GNAZ, GNB1, GNB2, GNB4, GOLGA7, GP1BA, GP1BB, GP5, GP6, GP9, GPI, GPRC5C, GPX1, GRAP2, GRB2, GRHPR, GSDMA, GSN, GSR, GSTO1, GSTP1, GTPBP2, GYPC, HAL, HARS1
- HARS2, HBA2, HBB, HBD, HEG1, HGS, HLA-A, HLA-B, HLA-DPB1, HLA-DRA, HLA-DRB1, HLA-DRB3, HLA-DRB5, HLA-E, HNRNPK, HP, HPCA, HPCAL1, HPR, HPRT1, HPSE, HRG, HSD17B4, HSP90AA1, HSP90AB1, HSP90B1, HSPA1A, HSPA5, HSPA6, HSPA7, HSPA8, HSPB1, ICAM2, ICAM3, IDE, IDH1, IGHA1, IGHA2, IGHG1, IGHG2, IGHG3, IGHG4, IGHM, IGKC, IGKV1-5, IGKV4-1, IGLC1, IGLC2, IGLC3, IGLC6
- IGLC7, IGLL5, IGSF8, ILK, IMPA1, INF2, INPP5A, INPP5D, INPPL1, IQGAP1, IQGAP2, IRAG1, IST1, ITCH, ITGA1, ITGA2, ITGA2B, ITGA4, ITGA5, ITGA6, ITGAL, ITGAV, ITGB1, ITGB2, ITGB3, ITIH1, ITIH2, ITIH3, ITIH4, JAK2, JAM3, JUP, KALRN, KIAA0513, KIF2A, KNG1, KPNB1, KRT6B, LAMP1, LAMTOR1, LAP3, LAPTM5, LASP1, LAT, LBP, LCK, LCN1, LCN1P1, LCP2, LDHA
- LDHB, LGALS3BP, LGALS7B, LGALSL, LHFPL2, LIMS1, LIMS2, LMAN1, LMAN2, LNPEP, LPA, LPCAT3, LRBA, LRP1, LRRC32, LRRC57, LRRC59, LRSAM1, LSR, LST1, LTB4R, LTBP1, LTF, LTK, LY6G6F, LYN, LYPLA1, LYZ, M6PR, MAGT1, MAP4K4, MAPK1, MAPK14, MAPRE1, MAPRE2, MFGE8, MFSD2B, MGLL, MINDY1, MINK1, MLC1, MLEC, MME, MMRN1, MOB1A, MOB1B, MPL, MPP1, MSN, MTHFD1
- MTMR12, MTPN, MTSS1, MVP, MYADM, MYCT1, MYH14, MYH9, MYL1, MYL12A, MYL12B, MYL3, MYL6, MYL9, MYLK, MYO1C, MYO1G, NAP1L1, NAPA, NAPG, NBEAL2, NCCRP1, NCK1, NCK2, NCKAP1, NCKAP1L, NCSTN, NECTIN2, NEDD4, NEDD4L, NHERF1, NHLRC2, NIBAN1, NME1, NME2, NPEPPS, NRAS, NSF, NT5E, NUDT5, OIT3, OLA1, ORMDL1, ORMDL2, ORMDL3, OSTF1, P2RX1, P2RY12, P4HB, PA2G4
- PACSIN2, PARK7, PARVB, PCBP1, PCBP2, PCBP3, PCMT1, PDCD10, PDCD6, PDCD6IP, PDE5A, PDIA3, PDIA5, PDIA6, PDLIM1, PDLIM7, PEAR1, PEBP1, PECAM1, PEF1, PFKL, PFKP, PFN1, PGAM1, PGD, PGK1, PGK2, PGLS, PGM1, PGRMC1, PGRMC2, PI4KA, PIGR, PIP4K2A, PIP4P2, PITPNB, PKHD1L1, PKP2, PLCB3, PLCG2, PLEK, PLEKHO2, PLG, PLSCR3, PLTP, PLXDC2, PLXNA3, PLXNA4, PLXNB2, PLXNB3
- PMVK, PNP, PODXL, PON1, PPBP, PPIA, PPIB, PPM1A, PPP1CA, PPP1CC, PPP2R1A, PPP3CA, PRDX1, PRDX2, PRDX4, PRDX5, PRDX6, PRKACA, PRKACB, PRKAG1, PRKAR1A, PRKAR2B, PRKCA, PRKCB, PRKCD, PRKCQ, PROS1, PSMA1, PSMA3, PSMA6, PSMA7, PSMA8, PSMB6, PSMD9, PSTPIP2, PTGS1, PTP4A1, PTP4A2, PTPN11, PTPN6, PTPRA, PTPRB, PTPRC, PTPRCAP, PTPRJ, PTTG1IP, PYGB, PYGL, PZP, RAB10
- RAB11A, RAB11B, RAB13, RAB14, RAB18, RAB1A, RAB1B, RAB1C, RAB21, RAB27A, RAB27B, RAB2A, RAB2B, RAB30, RAB32, RAB33A, RAB35, RAB37, RAB39A, RAB3C, RAB4A, RAB5A, RAB5B, RAB5C, RAB6A, RAB6B, RAB7A, RAB8A, RAB8B, RAC1, RAC2, RAC3, RALA, RALB, RAN, RAP1A, RAP1B, RAP1GAP2, RAP1GDS1, RAP2A, RAP2B, RASA1, RASA3, RASGRP2, RDH11, RDX, RENBP, RGS18, RGS6, RHBDF2
- RHEB, RHOA, RHOC, RHOF, RHOG, RIPOR3, RNF11, ROCK1, ROCK2, RPN1, RPN2, RPS27A, RRAS, RRAS2, RSU1, RTN2, RTN4, RUVBL1, S100A14, S100A4, S100A7, S100A7A, S100A8, S100A9, SACM1L, SCAMP1, SCAMP2, SCAMP3, SDCBP, SEC11A, SEC22B, SELL, SELP, SELPLG, SERPINA1, SERPINA3, SERPINB1, SERPINB12, SERPINB3, SERPINB4, SERPINB6, SERPINB9, SERPIND1, SERPING1, SFN, SHANK3, SIT1, SKAP2, SLA2, SLC12A4
- SLC12A6, SLC16A3, SLC1A5, SLC25A4, SLC25A5, SLC25A6, SLC29A1, SLC2A1, SLC2A14, SLC2A3, SLC3A2, SLC43A3, SLC44A1, SLC44A2, SLC4A1, SLC6A4, SLC6A6, SLC7A1, SLC7A5, SLC9A1, SLC9A9, SNAP23, SNAP29, SNCA, SNCB, SND1, SNX18, SNX3, SOD1, SORT1, SPCS2, SPCS3, SPN, SPTB, SRC, SRGAP2, SRI, ST13, ST13P4, ST13P5, ST3GAL6, STAM, STAM2, STAT3, STEAP3, STIM1, STK10, STK24, STK38, STOM
- STRAP, STT3A, STT3B, STX11, STX12, STX4, STX7, STXBP2, STXBP3, STXBP5, SUSD1, SUSD3, SYK, SYNGR2, SYTL4, TAGLN2, TALDO1, TAOK1, TAOK3, TAP1, TAPBP, TARS1, TBXA2R, TBXAS1, TC2N, TCP1, TEC, TESC, TF, TFG, TFRC, TGFB1, TGM3, THBS1, TJP2, TKT, TLN1, TM9SF2, TM9SF4, TMBIM1, TMC6, TMC8, TMED10, TMED2, TMED4, TMED8, TMED9, TMEM104, TMEM30A, TMEM40
- TMEM63A, TMEM63B, TMX1, TNIK, TNPO1, TOLLIP, TOM1L2, TOR4A, TPI1, TPM1, TPM2, TPM3, TPM4, TPP2, TPST2, TREML1, TRIM58, TRIP10, TRPC6, TSG101, TSPAN14, TSPAN15, TSPAN33, TSPAN9, TTC7B, TTR, TTYH3, TUBA1A, TUBA1B, TUBA1C, TUBA3C, TUBA3E, TUBA4A, TUBA8, TUBB, TUBB1, TUBB2A, TUBB2B, TUBB4A, TUBB4B, TWF2, TXNL1, TYMP, UBA1, UBA52, UBA7, UBAP1, UBASH3B, UBB, UBC
- UBE2D2, UBE2D3, UBE2N, UBE2NL, UBE2V1, UBE2V2, UGP2, UNC13D, UNC45A, USO1, USP5, USP9X, USP9Y, VAMP2, VAMP3, VAMP7, VAMP8, VAPA, VAPB, VASP, VAT1, VAV1, VCL, VCP, VDAC2, VNN1, VPS13C, VPS25, VPS28, VPS36, VPS37B, VPS45, VPS4A, VPS4B, VSIR, VTA1, VTI1B, VTN, VWF, WARS1, WAS, WASF1, WASF2, WASF3, WBP2, WDR1, WDR44, WIPF1, WWP1, XPNPEP2
- YES1, YIF1B, YKT6, YWHAB, YWHAE, YWHAG, YWHAH, YWHAQ, YWHAZ, ZC3HAV1, ZYX